NAP1L2 (Homo sapiens): relations recorded in Comparative Toxicogenomics Database
Pathway Commons computed the links between genes from records about chemicals. Many just mean that two genes share a chemical or a treatment in the cited papers.

NAP1L2 is affected by 2,2',4,4'-Tetrabromodiphenyl ether [PMID 19095052]; 2-palmitoylglycerol [PMID 37199045]; 8-Br-cAMP [PMID 22079614]; CGP 52608 [PMID 28238834]; Copper [PMID 20971185]; N(alpha)-methyl-L-tryptophan [PMID 31054353]; Tungsten carbide [PMID 23052192]; acrylamide [PMID 32763439]; aflatoxin B1 [PMID 27153756]; aflatoxin M1 [PMID 30928695]; all-trans-retinoic acid [PMID 21934132]; arsenite(3-) [PMID 23974009]; benzo[a]pyrene [PMID 22316170, 27901495]; bis(2-ethylhexyl) phthalate [PMID 31163220]; bortezomib [PMID 20977926]; cadmium dichloride [PMID 26472689]; cisplatin [PMID 27392435]; cobalt atom [PMID 23052192]; copper(II) sulfate [PMID 19549813]; cyclosporin A [PMID 27989131]; iron dichloride [PMID 35984750]; methylarsonous acid [PMID 22108045]; silicon dioxide [PMID 23806026]; sunitinib [PMID 31533062]; urethane [PMID 28818685].
NAP1L2 is affected by valproic acid [PMID 17292431, 25979313, 29154799].
NAP1L2 is in a complex with RORA.